MNXR206551: reaction in the MetaNetX namespace

Reaction: S-adenosyl-L-homocysteine (MNXM1102167) + Methylcobalamin (MNXM1560918) = S-adenosyl-L-methionine (MNXM1363767) + Cob(II)alamin (MNXM1582113)
Not balanced or not checked.
Compounds:
- S-adenosyl-L-homocysteine (MNXM1102167; chebi:57856), C14H20N6O5S, charge 0, SMILES NC1=NC=NC2=C1N=CN2[C@@H]1O[C@H](CSCC[C@H]([NH3+])C(=O)[O-])[C@@H](O)[C@H]1O
- Methylcobalamin (MNXM1560918; vmhM:C06453), C63H95CoN13O14P, charge -1, SMILES [CH3].[Co-3].[H]/N=C(\O)C[C@H]1[C@H]2N=C(C(C)=C3N=C(C=C4N=C(C(C)=C5N[C@]2(C)[C@@](C)(C/C(O)=N/[H])[C@@H]5CC/C(O)=N\[H])[C@@](C)(C/C(O)=N\[H])[C@@H]4CCC(=[NH2+])O)C(C)(C)[C@@H]3CC/C(O)=N\[H])[C@]1(C)CCC(O)=NC[C@@H](C)OP(=O)(O)O[C@H]1[C@@H](O)[C@@H]([N+]2=CNC3=C2C=C(C)C(C)=C3)O[C@@H]1CO
- S-adenosyl-L-methionine (MNXM1363767; chebi:59789), C15H23N6O5S, charge 1, SMILES C[S+](CC[C@H]([NH3+])C(=O)[O-])C[C@H]1O[C@@H](N2C=NC3=C2N=CN=C3N)[C@H](O)[C@@H]1O
- Cob(II)alamin (MNXM1582113; vmhM:cbl2), C62H88CoN13O14P, charge 0, SMILES [Co+2].[H]/N=C(\O)C[C@H]1[C@H]2N=C(C(C)=C3N=C(C=C4N=C(C(C)=C5N[C@]2(C)[C@@](C)(C/C(O)=N/[H])[C@@H]5CC/C([O-])=N\[H])[C@@](C)(C/C(O)=N\[H])[C@@H]4CC/C([O-])=N\[H])C(C)(C)[C@@H]3CC/C([O-])=N\[H])[C@]1(C)CCC(O)=NC[C@@H](C)OP(=O)(O)O[C@H]1[C@@H](O)[C@@H]([N+]2=CNC3=C2C=C(C)C(C)=C3)O[C@@H]1CO

The same reaction in each source database:
- VMH RE2493C: S-Adenosyl-L-methionine + Cob(II)alamin => 4 h + S-Adenosyl-L-homocysteine + Methylcobalamin
